SynGO synapse annotation of Rnf19a
GO-CAM causal activity model. Organism: Mus musculus.
Rationale: Dorfin binds to PSD-95 (Figure 1) Dorfin null mutant mice show normal brain and dendrite morphology (Figure 2) Dorfin null mutant mice show increased mEPSC amplitude and enhanced LTP in the hippocampal DG region. mEPSC frequency and paired-pulse ratio is not affected. Neither is mIPSC amplitude/frequency (Figure 4). 23/5/2017 Pim - Dorfin is a known E3 ubiquitin-protein ligase - Fig.7 25 proteins were shown to be under-phosphorylated in hippcampal lysates. - So, dorfin is a known E3 ubiquitin-protein ligase that is active in hippocampus, interacts with PSD-95, and affects postsynaptic, but not presynaptic function of Glutamatergic synapses.. Experimental description: "Dorfin-/- mice were generated from mouse sperm with the gene trap cassette inserted into the intron between exon 2 and exon 3 of the Dorfin gene, obtained from TIGM (OST244733). Mice in the genetic background of 129/SvEv were backcrossed with C57BL6 mice for more than five generations."
Gene products: Rnf19a

Annotated activities:
1. activity of Rnf19a [cell fractionation, knockout, mass spectrometry, patch-clamp recording: PMID 26553645]
   part of: regulation of protein catabolic process at postsynapse, modulating synaptic transmission (occurs in hippocampal mossy fiber to CA3 synapse) [PMID 26553645]
2. activity of Rnf19a [cell fractionation, knockout, mass spectrometry, patch-clamp recording: PMID 26553645]
   part of: regulation of protein catabolic process at postsynapse, modulating synaptic transmission (occurs in glutamatergic synapse (part of hippocampal formation)) [PMID 26553645]